# RPS8
Organism: Homo sapiens
Identifier: P62241
Protein name: Small ribosomal subunit protein eS8

Regulation collected from pathway and interaction resources:
MAP3K1 (Mitogen-activated protein kinase kinase kinase 1) acts on RPS8 [PhosphoPoint, SPIKE; PMID 14743216, 17145710]
MAP3K14 (Mitogen-activated protein kinase kinase kinase 14) acts on RPS8 [PhosphoPoint, SPIKE; PMID 14743216, 17145710]
TBK1 (Serine/threonine-protein kinase TBK1) acts on RPS8 [PhosphoPoint, SPIKE; PMID 14743216, 17145710]
Signalling regulators without a cited paper, each activates RPS8: EIF1, EIF1AX, EIF2S2, EIF5, EIF5B, EIF6, RPS6KB1 [Wang]
E2F4 (Transcription factor E2F4) induces transcription of RPS8 [DoRothEA-A, HTRIdb, PAZAR, RegNetwork, TRED, DoRothEA confidence A; PMID 17531812]
Binding partners, no direction known: NDRG1 [HPRD, SPIKE; PMID 17220478, 17145710]; RPL19 [HINT, Wang; PMID 33961781, 35271311]; RPS11 [HINT, Wang; PMID 23636399, 25901680, 25957688, 26155016, 27665925, 28723557, 28732596, 29143818, 29401259, 29875412, 31080011, 31160784, 32268098, 32680882, 32687489, 32744497, 32883864, 32908316, 32995777, 33009412, 33208940, 33289941, 33908345, 34516797, 35271311, 35489072, 35732735, 36259929, 36321656, 36951107, 37020024, 37733586, 37802027, 37992713, 38227611, 38287194, 38641729]; RPS13 [HINT, Wang; PMID 20951136, 33961781]; RPS14 [HINT, Wang; PMID 28723557, 33961781]; RPS16 [HINT, Wang; PMID 33961781, 35271311]; RPS19 [HINT, Wang; PMID 20951136, 33961781]; RPS4X [HINT, Wang; PMID 23636399, 29401259, 6188845]; RPS4Y1 [HINT, Wang; PMID 25957688, 31160784, 33961781]; RPS5 [HINT, Wang; PMID 28723557, 33961781]; UBB [InnateDB, Wang; PMID 24816145]

Intercellular roles and location: ecm, intracellular